Text mining of the figure suggests these Homo sapiens genes: MTOR, PARVA, ILK, RSU1, RHOA, CDC42, ROCK1

Caption: Proposed model of molecular interactions and clustering analysis. (a) Diagrammatic overview of the interactions implicating RSU-1 in basic metastasis-related cellular properties based on our findings. All arrows and lines in black designate known connections based on the literature, while green and red arrows and lines represent connections proposed based on the findings of the present work. RSU-1 has been previously shown to inhibit cell proliferation [,,], and spreading through inhibition of Rac [] and promote cell invasion [,], while data on cell migration seem to be dependent on the cell type or system used [,]. Data from the present work suggest that RSU-1 positively regulates PINCH-1 and PARVA whereas it negatively regulates ILK while it also seems to activate GDF-15 providing another link towards cell invasion. The blue bi-directional arrow connecting RSU-1 and GDF-15 conveys the main finding of this study, that RSU-1 depletion inhibits GDF-15 (), but GDF-15 treatment also upregulates RSU-1 (). (b) Clusters of pathways each one shaded by a different color. Herein the edge betweeness community detection algorithm detects communities by progressively removing edges from the original network that are most likely “between” communities. The black edges (lines) refer to the connections between nodes that form the identified clusters, while the red ones refer to those that have been excluded by the algorithm. (c) Complementary network of pathways: the nodes refer to the pathway names while the edges refer to the functional connection between them as provided by the Kyoto Encyclopedia of Genes and Genomes (KEGG) reference network. The blue nodes refer to the initial pathways identified in this work while green nodes refer to the complementary pathways obtained by the shortest path algorithm described in the text.
Paper: Inhibition of Breast Cancer Cell Invasion by Ras Suppressor-1 (RSU-1) Silencing Is Reversed by Growth Differentiation Factor-15 (GDF-15). Vasiliki Gkretsi, et al. Int J Mol Sci. 2019 Jan;20(1):163. PMC6337329, Figure 6
Pathway figure: Proposed model of molecular interactions and clustering analysis
